# Nelmastobart (USAN/INN)
KEGG drug D13065

[Properties]
Formula: C6498H9968N1708O2054S46
Exact mass: 146263.5202
Mol weight: 146353.95
Type: Peptide Monoclonal antibody
Sequence: (Heavy chain) QVQLVQSGAE VKKPGASVKV SCKASGYTFT HYNMDWVRQA PGQGLEWIGY IYPSNGGTGY NQKFKSRVTM TVDKSTSTAY MELSSLRSED TAVYYCARGA YHYGSSYAYW YFDVWGQGTT VTVSSASTKG PSVFPLAPCS RSTSESTAAL GCLVKDYFPE PVTVSWNSGA LTSGVHTFPA VLQSSGLYSL SSVVTVPSSS LGTKTYTCNV DHKPSNTKVD KRVESKYGPP CPPCPAPEFL GGPSVFLFPP KPKDTLMISR TPEVTCVVVD VSQEDPEVQF NWYVDGVEVH NAKTKPREEQ FNSTYRVVSV LTVLHQDWLN GKEYKCKVSN KGLPSSIEKT ISKAKGQPRE PQVYTLPPSQ EEMTKNQVSL TCLVKGFYPS DIAVEWESNG QPENNYKTTP PVLDSDGSFF LYSRLTVDKS RWQEGNVFSC SVMHEALHNH YTQKSLSLSL GK (Light chain) DIQMTQSPSS LSASVGDRVT ITCSASQDIS NYLNWYQQKP GKAVKLLISY TSSLHSGVPS RFSGSGSGTD YTFTISSLQP EDIATYYCQQ SSKLPFTFGQ GTELEIKRTV AAPSVFIFPP SDEQLKSGTA SVVCLLNNFY PREAKVQWKV DNALQSGNSQ ESVTEQDSKD STYSLSSTLT LSKADYEKHK VYACEVTHQG LSSPVTKSFN RGEC (Disulfide bridge: H22-H96, H139-L214, H152-H208, H231-H'231, H234-H'234, H266-H326, H372-H430, H'22-H'96, H'139-L'214, H'152-H'208, H'266-H'326, H'372-H'430, L23-L88, L134-L194, L'23-L'88, L'134-L'194)

[Efficacy]
Antineoplastic

[Targets]
BTN1A1

[Classification]
Target-based classification of drugs > Cell surface molecules and ligands > Other cell surface molecules > Other > BTN1A1

[Cross-references]
CAS: 2669823-48-5
PubChem: 505917338
